# Lipid droplet
Organism: Homo sapiens
Source: UniProt location, location

Members (66):
1. ABHD5, AIFM2, ALDH3B2, ALOX15, APOB, AQP10, AQP7, ATG2A, ATG2B, AUP1, BSCL2, C18orf32, CES1, CHKA, CIDEA, CIDEB, CIDEC, DGAT2, DHRSX, FAAH2, FAF2, GBF1, GIMAP2, GIMAP7, HILPDA, HSD17B11, HSD17B13, IRAK1, IRGC, LDAF1, LDAH, LIPE, LMLN, LPCAT1, LPCAT2, NSDHL, OSBPL2, PITPNM1, PLA2G4C, PLIN1, PLIN2, PLIN3, PLIN4, PLIN5, PNPLA2, PNPLA3, PNPLA7, PRPF19, RAB18, RAB7A
2. RBP1, RNF213, RSAD2, SIGMAR1, SMPD1, SPART, STARD13, TAOK3, TMT1A, TMT1B, TRAF6, UBE2G2, VPS13A, VPS13C, ZFYVE1, ZW10